Salicylic acid and anthocyanidins use different strategies to inhibit tumor cell protective catalase
Increasing the endogenous NO level causes catalase inactivation and reactivation of intercellular apoptosis signaling specifically in tumor cells. Georg Bauer. Redox Biol. 2015 Dec;6:353-371. PMC4564397, F4

Salicylic acid and anthocyanidins use different strategies to inhibit tumor cell protective catalase. (A) Direct inhibition of catalase by salicylic acid A combines recent results on the catalatic cycle of catalase for its classical substrate H2O2 and the alternative substrate peroxynitrite with previously established central findings . The catalatic cycle (reactions #1–4) involves the formation of compound I (CATFeIV=O·+) and is extremely fast. It starts and ends with active ferricatalase (CATFeIII). The interaction between salicylic acid (SA) and catalase requires the presence of compound I (reaction #5) and is characterized as an one electron reduction of compound I (CATFeIV=O+·) to compound II (CATFeIV=O). Compound II is inactive with respect to the catalatic cycle, but can interact with a second molecule of salicylic acid (reaction #6) and thus regenerate active ferricatalase (CATFeIII). Reaction steps #5 and #6 represent the peroxidatic cycle of catalase. As the peroxidatic cycle is much slower than the catalatic cycle , it results in (partial) inhibition of catalase and thus allows free H2O2 to get used as substrate for POD-dependent HOCl synthesis. In parallel, peroxynitrite has a chance to get protonated and then to generate hydroxyl radicals and NO2. This seems to restore intercellular ROS-dependent apoptosis signaling through the NO/peroxynitrite and the HOCl signaling pathways, which are otherwise controlled by catalase . As further alternative, compound II can be converted to the inactive compound III (CATFeIIIO2·−) by H2O2, leading to a dead end of catalase activity and sustained restoration of intercellular ROS signaling. (B) Singlet oxygen-mediated inactivation of tumor cell protective catalase by anthocyanidins. Anthocyanidins inhibits NOD (#1) and thus NO generated by NOS (#2) is no longer dioxygenated by NOD (#3). This causes an increase in free NO (#4), a transient inhibition of catalase by NO (#5) (87), and an increase in the formation of peroxynitrite (#6). The NO-mediated inhibition also interferes with catalase-mediated decomposition of H2O2 (#7,8), decomposition of peroxynitrite (#9,10) and oxidation of NO (#11). Therefore, the concentrations of free H2O2 and peroxynitrite are now increased and a chance for the generation of singlet oxygen is established (#12). The ligand-independent activation of the FAS receptor by singlet oxygen and the subsequent caspase-8-dependent stimulation of NOX activity and NOS induction cause a further increase of NO, superoxide anions, H2O2 and peroxynitrite. They thus amplify the generation of more singlet oxygen (#13). Singlet oxygen inactives catalase (#14) and restores efficient signaling through the NO/peroxynitrite (#15, #16) and the HOCl signaling pathway (#17,#18) and subsequent activation of the mitochondrial pathway of apoptosis .

Text mining of the figure suggests these Homo sapiens genes: CPD, CAT, NOX1, NONO, H1-5
